# CORO7
Type: protein
Organism: Homo sapiens
Identifier: P57737
Protein name: Coronin-7

Curated causal relations that act on it:
SRC (Proto-oncogene tyrosine-protein kinase Src) up-regulates the activity of CORO7 by phosphorylation at Tyr758 (GDTRVFLyELLPESP).
  Evidence (PMID 18581049; in vitro; done): We establish that Src activity is indispensable for the interaction of Crn7 with Golgi membranes. Crn7 binds Src in vivo and can be phosphorylated by recombinant Src in vitro. We demonstrate that tyrosine-758 is the major Src phosphorylation site.